Targets of GAL80
Saccharomyces cerevisiae S288C, Saccharomyces Genome Database

Regulator gene: YML051W, transcription regulator GAL80

Repressed targets (3):
- GAL10 (YBR019C), bifunctional UDP-glucose 4-epimerase/aldose 1-epimerase
- GAL1 (YBR020W), galactokinase: Northern assay, cellular response to glucose stimulus
- GAL2 (YLR081W), galactose permease GAL2: Northern assay, cellular response to glucose stimulus

Targets with no stated sign (1):
- PGM2 (YMR105C), phosphoglucomutase PGM2: Northern assay, cellular response to D-galactose
